Reaction: N1-acetylspermine:oxygen oxidoreductase (3-acetamidopropanal-forming)
KEGG reaction R03899

Equation
N1-Acetylspermine + Oxygen + H2O <=> Spermidine + 3-Acetamidopropanal + Hydrogen peroxide

Compounds
  H2O (C00001, H2O)
  Oxygen (C00007, O2)
  Hydrogen peroxide (C00027, H2O2)
  Spermidine (C00315, C7H19N3)
  N1-Acetylspermine (C02567, C12H28N4O)
  3-Acetamidopropanal (C18170, C5H9NO2)

Substrate-product pairs
  Spermidine / N1-Acetylspermine (RC00053)
  N1-Acetylspermine / 3-Acetamidopropanal (RC00225)
  Oxygen / Hydrogen peroxide (RC02755)

Enzymes
  N1-acetylpolyamine oxidase (EC 1.5.3.13)
  non-specific polyamine oxidase (EC 1.5.3.17)

Orthologs
  N1-acetylpolyamine oxidase (PAOX, K00308): human PAOX
  polyamine oxidase (FMS1, K13367): budding yeast FMS1

Cross-references
  RHEA: 16136 25803
